phenylacetate:CoA ligase
KEGG reaction R02539

## Equation
ATP + Phenylacetic acid + CoA <=> AMP + Diphosphate + Phenylacetyl-CoA

## Compounds
- ATP (C00002, C10H16N5O13P3)
- CoA (C00010, C21H36N7O16P3S)
- Diphosphate (C00013, H4P2O7)
- AMP (C00020, C10H14N5O7P)
- Phenylacetyl-CoA (C00582, C29H42N7O17P3S)
- Phenylacetic acid (C07086, C8H8O2)

## Substrate-product pairs
- CoA / Phenylacetyl-CoA (RC00004)
- Phenylacetyl-CoA / Phenylacetic acid (RC00014)

## Pathways
- Phenylalanine metabolism (map00360)
- Metabolic pathways (map01100)
- Microbial metabolism in diverse environments (map01120)

## Modules
- Phenylacetate degradation, phenylaxetate => acetyl-CoA/succinyl-CoA (M00878)

## Enzymes
- phenylacetate---CoA ligase (EC 6.2.1.30)

## Orthologs
- phenylacetate-CoA ligase (paaK, K01912): E. coli paaK

## Cross-references
- RHEA: 20959
